NSFL1C
Organism: Homo sapiens
Identifier: Q9UNZ2
Protein name: NSFL1 cofactor p47

Regulation collected from pathway and interaction resources:
CDK1 (Cyclin-dependent kinase 1) inhibits NSFL1C [HPRD, HPRD-phos, PhosphoPoint, PhosphoSite, SIGNOR, iPTMnet, phosphoELM; PMID 12810701, 18669648, 19651622, 20068231]
PRKACA (cAMP-dependent protein kinase catalytic subunit alpha) acts on NSFL1C [PhosphoSite; PMID 30783609]
AR (Androgen receptor) regulates transcription of NSFL1C [HTRIdb; PMID 20610535]
SPI1 (Transcription factor PU.1) induces transcription of NSFL1C [TRRUST, DoRothEA confidence D; PMID 10542290]
Phosphorylation at Ser29 by CDK1 [HPRD, KEA; PMID 12810701, 18669648, 19651622, 20068231]
Phosphorylation at Ser140 by CDK1 [HPRD, KEA, PhosphoSite, SIGNOR, phosphoELM; PMID 12810701, 18669648, 19651622, 20068231]
Phosphorylation at Ser176 by PRKACA [PhosphoSite]
Binding partners, no direction known: ANP32A [HPRD, SPIKE; PMID 16169070, 16713569]; GLMN [HPRD, SPIKE; PMID 16169070]; LIPE [HPRD, SPIKE; PMID 16169070]; RPL22 [HPRD, SPIKE; PMID 16169070]; SRP14 [HPRD, SPIKE; PMID 16169070]; STX5 [HPRD, SPIKE; PMID 12473691, 9506515, 16189514]; TARDBP [HPRD, IntAct, SPIKE; PMID 16169070, 32814053]; UBC [HINT, InnateDB; PMID 16007098, 19285159, 28190767, 31699778]; VCP [DIP, HINT, HPRD, IntAct, Lit-BM-17; PMID 21645854, 22466964, 26712280, 12810701, 16275660, 20414249, 21949850, 25078495, 25775548, 26496610, 27762274, 27913212, 29997244, 33961781, 35271311, 35552390, 12529442, 21900206, 25416956, 32814053, 12473691, 16234241, 18775313, 22350894, 23443559, 26389662, 27226613, 27785701]

Intercellular roles and location: intracellular